Compound: 2,2',3,3',4',5,6'-Heptabromodiphenyl ether
KEGG compound C18139
Also called: 1,2,3,5-Tetrabromo-4-(2,3,5-tribromophenoxy)-benzene; BDE 175

Properties
  Formula: C12H3Br7O
  Exact mass: 715.4468
  Mol weight: 722.4796

Cross-references
  PubChem: 96024356
  ChEBI: 81536
  NIKKAJI: J248.357B
